# CDCP1-PRKCD-SRC complex

Organism: Homo sapiens
Source: CORUM
Purification: coimmunoprecipitation
Reference: PMID 15851033

The kinase activity of Src was necessary for the interactions between Src and CDCP1 and between PKCdelta and CDCP1 to occur (PMID: 15851033).

Subunits (3):
- SRC (SRC proto-oncogene, non-receptor tyrosine kinase): Proto-oncogene tyrosine-protein kinase Src
- PRKCD (protein kinase C delta): Protein kinase C delta type
- CDCP1 (CUB domain containing protein 1): CUB domain-containing protein 1

Functions: protein tyrosine kinase activity; protein kinase C binding; protein phosphorylation; protein tyrosine kinase binding
Drugs: The clinically approved drugs both, dasatinib and bosutinib, are Src/Abl kinase inhibitor drugs and induce anti-inflammatory macrophages by inhibiting the salt-inducible kinases (PMID: 24692691; 25351958). Dasatinib potently inhibits the proliferation of many Triple-negative breast cancer (TNBC) cell lines. Bosutinib reduced the efficacy of Dasatinib in triple-negative breast cancer cell lines (PMID: 24692691).
